ybjK
Escherichia coli K-12 MG1655, RegulonDB 14.5

Location: 887423-887959, forward strand
Promoter sequences: the transcription start is the capital letter

Genes in order:
1. rcdA (b0846): DNA binding transcriptional dual regulator RcdA

Transcription units:
- rcdA; activated by RcdA. Weak evidence.
